LRRC32: pathway-derived functional interactions
Reactome functional interaction network. Organism: Homo sapiens.

- LRRC32 is acted on by [expression control] CEBPB, CTCF, EGR1, EP300, GATA2, HDAC2, JUN, MYC, SPI1, YY1.